# nicotine
Type: small molecule
Organism: Homo sapiens
Identifier: CHEBI:18723

Targets:
nicotine (small molecule) up-regulates the activity of CHRNB3 by chemical activation. PMID 28901280
nicotine (small molecule) up-regulates the activity of Muscle-type nicotinic acetylcholine receptor complex, alpha1-beta1-delta-epsilon (complex) by chemical activation. PMID 15701510
nicotine (small molecule) up-regulates the activity of Muscle-type nicotinic acetylcholine receptor complex, alpha1-beta1-delta-gamma (complex) by chemical activation. PMID 15701510
nicotine (small molecule) up-regulates the activity of Neuronal nicotinic acetylcholine receptor complex, 3xalpha4-2xbeta2 (complex) by chemical activation. PMID 25460185
nicotine (small molecule) up-regulates the activity of Neuronal nicotinic acetylcholine receptor complex, alpha3-alpha5-beta2 (complex) by chemical activation. PMID 25460185
nicotine (small molecule) up-regulates the activity of Neuronal nicotinic acetylcholine receptor complex, alpha3-alpha5-beta4 (complex) by chemical activation. PMID 25460185
nicotine (small molecule) up-regulates the activity of Neuronal nicotinic acetylcholine receptor complex, alpha3-alpha6-beta2-beta3 (complex) by chemical activation. PMID 25460185
nicotine (small molecule) up-regulates the activity of Neuronal nicotinic acetylcholine receptor complex, alpha3-alpha6-beta4 (complex) by chemical activation. PMID 25460185
nicotine (small molecule) up-regulates the activity of Neuronal nicotinic acetylcholine receptor complex, alpha4-alpha5-beta2 (complex) by chemical activation. PMID 25460185
nicotine (small molecule) up-regulates the activity of Neuronal nicotinic acetylcholine receptor complex, alpha7-beta2 (complex) by chemical activation. PMID 25460185